A lipid-related gene of Rattus norvegicus (LIPID MAPS Proteome Database).

EC Number: 2.4.1.-
Summary: catalyzes the last step of Lewis x biosynthesis; plays a critical role in the embryonic brain patterning and neurogenesis [RGD, Feb 2006]
KEGG pathways: Glycosphingolipid biosynthesis - globo series; Glycosphingolipid biosynthesis - lacto and neolacto series; Metabolic pathways; Other types of O-glycan biosynthesis
GO function: alpha-(1->3)-fucosyltransferase activity (IEA); fucosyltransferase activity (NAS)
GO process: fucosylation (NAS); nervous system development (IDA); protein glycosylation (IEA)
GO component: Golgi apparatus (IEA); integral component of membrane (IEA)
Domains: Glycosyl transferase, family 10

The entry described above is Fut9, fucosyltransferase 9 (alpha (1,3) fucosyltransferase) (Rattus norvegicus).